Gabra2: innate immunity interactions
Curated in InnateDB. Organism: Mus musculus.

Kcnh2 interacts with Gabra2 (physical association; Gabra2 dna). chromatin immunoprecipitation assay, hippocampus, PMID 25708312